Molecular signature of cadmium-mediated neurodevelopmental disorders in prenatal to postnatal stages
Molecular signature of cadmium-mediated neurodevelopmental disorders in prenatal to postnatal stages. Sabiha Sultana Preety, et al. EXCLI J. 2025;24(NA). PMC12419453, F5

Neuronal cell death via intracellular signaling. The schematic presentation illustrates the Cd-induced molecular events in HT4 neuronal cells leading to apoptosis. Following the lipid peroxidation phase, PI3-K and NADPH oxidase-like flavoprotein are activated initially. This activation contributes to increased reactive oxygen species (ROS) production which in turn initiates a signalling cascade. Here, p38 activation is depicted as a central event that mediates oxidative damage, ultimately leading to neuronal apoptosis. In this figure, phosphorylation steps are indicated by P and arrows represent activation steps. The entire cascade highlights the oxidative stress-related pathway implicated in neurodegenerative processes
